Let-7 microRNAs Are Possibly Associated with Perineural Invasion in Colorectal Cancer by Targeting IGF Axis
Let-7 microRNAs Are Possibly Associated with Perineural Invasion in Colorectal Cancer by Targeting IGF Axis. Andrei Marian Niculae, et al. Life (Basel). 2022 Oct;12(10):1638. PMC9605147, F1

Interaction graph between let-7 miRNAs (blue nodes) and genes involved in the IGF1 signaling pathway (green nodes).

Text mining of the figure suggests these Homo sapiens genes: IRS1, INSR, IGF2R, IRS2
